Chromosomal instability and acquired drug resistance in multiple myeloma
Chromosomal instability and acquired drug resistance in multiple myeloma. Wang Wang, et al. Oncotarget. 2017 Sep 29;8(44):78234-78244. PMC5652852, F1

. Signaling pathway associated with chromosomal instability.

Possible Homo sapiens genes, matched automatically to the figure's text: CDC20, CDH1, APC, ERCC2, ERCC1, CCNE1
Possible Mus musculus genes, matched automatically to the figure's text: Cdc20, Cdh1, Apc, Ercc2, Ercc1, Ccne1
